Pathway figure: Roles of aerobic glycolysis
Paper: Relevance of the Warburg Effect in Tuberculosis for Host-Directed Therapy. Bridgette M. Cumming, et al. Front Cell Infect Microbiol. 2020;10:576596. PMC7531540, F1

Caption: Roles of aerobic glycolysis. Aerobic glycolysis generates metabolic intermediates that are used in other biosynthetic pathways such as the pentose phosphate pathway, synthesis of hexosamines, glycerol-3-phosphate for fatty acid synthesis, amino acid synthesis, and one carbon metabolism. Aerobic glycolysis is also involved in maintaining redox balance (NAD+/NADH) in the cell. Inhibition of hexokinase (HK) in the first step of glycolysis by 2-DG will additionally inhibit these pathways and redox homeostasis. Thus, inhibitors reducing the glycolytic flux by acting on enzymes near the end of glycolytic pathway, such as OXA, on LDH, or LDHA knock-out mice will enable a more accurate assessment of the contribution of glycolysis to effector functions of the cell. This figure also demonstrates how both lactate from glycolysis and carbon dioxide generated from mitochondrial metabolism contribute to the acidification of the extracellular environment (ECAR). HK, hexokinase; 2-DG, 2-deoxyglucose; Glc-6-P, glucose-6-phosphate; Fru-6-P, fructose-6-phosphate; PFK, phosphofructokinase, Fru-1,6-biP, fructose-1, 6-bisphosphate; DHAP, dihydroxyacetone phosphate; GAPDH, glyceraldehyde phosphate dehydrogenase, 1,3-bis-PG, 1,3-bisphosphoglycerate; 3-PG, 2-PG, 3- or 2-phosphoglyerate; ENO, enolase; 2-PEP, 2-phosphoenolpyruvate; LDHA, lactate dehydrogenase A; OXA, sodium oxamate; OAA, oxaloacetate; α-KG, α-ketoglutarate.
